Curated chemical-gene interactions, Comparative Toxicogenomics Database
Organism: Bombyx mori

Interactions in context:
- [the compound binds to and results in decreased activity of OAMB protein] inhibits the reaction [Octopamine results in increased abundance of Cyclic AMP] (PMID 17201769)
- the compound inhibits the reaction [Octopamine results in increased activity of OAMB protein] (PMID 22232270)
- the compound binds to and results in decreased activity of OCTBETA2R protein (PMID 20417278)
- the compound inhibits the reaction [[Octopamine binds to and affects the activity of OCTBETA2R protein] which results in increased abundance of Cyclic AMP] (PMID 20417278)

Compound: Chlorpromazine (MeSH D002746)
